Pde6b (MGI:MGI:97525)
GO-CAM causal activity model. Organism: Mus musculus.

Annotated activities:
- Pde6b acts causally upstream of or within retina development in camera-type eye [mutant phenotype: PMID 21052544]
- Pde6b acts causally upstream of or within detection of light stimulus [mutant phenotype: PMID 11747369]
Other statements:
- Pde6b (located in photoreceptor outer segment (part of retina)) [direct assay: PMID 22183407]